chlorophyllide a reductase
Rhea reaction RHEA:48948

Enzyme classification: EC 1.3.7.15, chlorophyllide a reductase
Equation: 3-deacetyl-3-(1-hydroxyethyl)bacteriochlorophyllide a + 2 oxidized [2Fe-2S]-[ferredoxin] + ADP + phosphate = 3-devinyl-3-(1-hydroxyethyl)chlorophyllide a + 2 reduced [2Fe-2S]-[ferredoxin] + ATP + H2O + H(+)
Left side:
- 3-deacetyl-3-(1-hydroxyethyl)bacteriochlorophyllide a [3-(1-hydroxyethyl)bacteriochlorophyllide a(2−)]: CHEBI:90791; formula C35H36MgN4O6, charge -2; SMILES CC[C@H]1C2=Cc3c(C)c4c5n3[Mg-2]36n7c(c(C)c(C(C)O)c7=CC(=[N+]23)[C@@H]1C)=CC1=[N+]6C(=C5[C-](C(=O)OC)C4=O)[C@@H](CCC(=O)[O-])[C@@H]1C
- ADP [ADP(3−)]: CHEBI:456216; formula C10H12N5O10P2, charge -3; SMILES Nc1ncnc2c1ncn2[C@@H]1O[C@H](COP(=O)([O-])OP(=O)([O-])[O-])[C@@H](O)[C@H]1O
- phosphate [hydrogenphosphate]: CHEBI:43474; formula HO4P, charge -2; SMILES O=P([O-])([O-])O
- 2 x oxidized [2Fe-2S]-[ferredoxin]: GENERIC:10000; reactive part [2Fe-2S](2+) (CHEBI:33737)
Right side:
- 3-devinyl-3-(1-hydroxyethyl)chlorophyllide a [3-(1-hydroxyethyl)chlorophyllide a(2−)]: CHEBI:90792; formula C35H34MgN4O6, charge -2; SMILES CCC1=C(C)C2=[N+]3C1=Cc1c(C)c4c5n1[Mg-2]31n3c(c(C)c(C(C)O)c3=C2)=CC2=[N+]1C(=C5[C-](C(=O)OC)C4=O)[C@@H](CCC(=O)[O-])[C@@H]2C
- ATP [ATP(4−)]: CHEBI:30616; formula C10H12N5O13P3, charge -4; SMILES Nc1ncnc2c1ncn2[C@@H]1O[C@H](COP(=O)([O-])OP(=O)([O-])OP(=O)([O-])[O-])[C@@H](O)[C@H]1O
- H2O [water]: CHEBI:15377; formula H2O, charge 0; SMILES O
- H(+) [hydron]: CHEBI:15378; formula H, charge 1; SMILES [H+]
- 2 x reduced [2Fe-2S]-[ferredoxin]: GENERIC:10001; reactive part [2Fe-2S](1+) (CHEBI:33738)
Reaction SMILES (left to right): CC[C@H]1/C2=C/C3=C(\C)C4=C5C(=C6[C@@H](CCC(=O)[O-])[C@H](C)C7=[N+]6[Mg-2]6(N53)N3/C(=C\7)C(C)=C(C(C)O)/C3=C/C(=[N+]26)[C@@H]1C)[C-](C(=O)OC)C4=O.S1[Fe+]S[Fe+]1.S1[Fe+]S[Fe+]1.NC1=NC=NC2=C1N=CN2[C@@H]1O[C@H](COP(=O)([O-])OP(=O)([O-])[O-])[C@@H](O)[C@H]1O.O=P([O-])([O-])O>>CCC1=C(C)C2=[N+]3/C1=C\C1=C(/C)C4=C5C(=C6[C@@H](CCC(=O)[O-])[C@H](C)C7=[N+]6[Mg-2]3(N51)N1/C(=C\7)C(C)=C(C(C)O)/C1=C/2)[C-](C(=O)OC)C4=O.S1[Fe]S[Fe+]1.S1[Fe]S[Fe+]1.NC1=NC=NC2=C1N=CN2[C@@H]1O[C@H](COP(=O)([O-])OP(=O)([O-])OP(=O)([O-])[O-])[C@@H](O)[C@H]1O.[H]O[H].[H+]
Status: approved, chemically balanced.
Cross-references: MetaCyc RXN-8786; KEGG R09060

Enzymes curated in Swiss-Prot (10 proteins, 6 organisms):
- Rhodobacter capsulatus (strain ATCC BAA-309 / NBRC 16581 / SB1003): bchX, Chlorophyllide reductase 35.5 kDa chain (P26177; experimental; PMID:16571720); bchY, Chlorophyllide reductase 52.5 kDa chain (P26178; experimental; PMID:16571720); bchZ, Chlorophyllide reductase subunit Z (P26179; experimental; PMID:16571720)
- Cereibacter sphaeroides (Rhodobacter sphaeroides): bchZ, Chlorophyllide reductase subunit Z (P0C0X6; by similarity)
- Cereibacter sphaeroides (strain ATCC 17023 / DSM 158 / JCM 6121 / CCUG 31486 / LMG 2827 / NBRC 12203 / NCIMB 8253 / ATH 2.4.1.) (Rhodobacter sphaeroides): bchX, Chlorophyllide reductase 35.5 kDa chain (Q02431; by similarity); bchY, Chlorophyllide reductase 52.5 kDa chain (Q02432; by similarity); bchZ, Chlorophyllide reductase subunit Z (Q3J1A0; by similarity)
- Erythrobacter longus: bchZ, Chlorophyllide reductase subunit Z (Q9KWI8; by similarity)
- Roseobacter denitrificans (strain ATCC 33942 / OCh 114) (Erythrobacter sp. (strain OCh 114)) (Roseobacter denitrificans): bchZ, Chlorophyllide reductase subunit Z (P26277; by similarity)
- Rubrivivax gelatinosus (strain NBRC 100245 / IL144): bchZ, Chlorophyllide reductase subunit Z (Q9JPB9; by similarity)

Literature: PMID:16571720, PMID:24637023, PMID:26088139, PMID:23386973
